Molecular Mechanisms of Action of Novel Psychoactive Substances (NPS). A New Threat for Young Drug Users with Forensic-Toxicological Implications
Molecular Mechanisms of Action of Novel Psychoactive Substances (NPS). A New Threat for Young Drug Users with Forensic-Toxicological Implications. Arianna Giorgetti, et al. Life (Basel). 2021 May;11(5):440. PMC8156937, F2

Modified from Guzman et al. Cannabinoids: Potential anticancer agents. Nat Rev Cancer. Mechanism activated by the receptor of human cannabinoids 1 (CB1R), ranging from binding to G-protein-coupled receptors (Gi/o) with inhibition of the adenylyl cyclase (AdeC), and therefore of the cyclicAMP (cAMP) and of the protein kinase A (PKA). Inhibition of voltage-sensitive Ca2+ channels (VSCC); release of Ca2+ from intracellular stores; activation of the phosphatidylinositol 3-kinase (PI3K)–AKT pathway; activation of mitogen-activated protein kinase cascades as extracellular-signal-regulated kinase (ERK), JUN amino-terminal kinase (JNK), and p38 and ceramide generation through FAN–sphingomyelinase (factor associated with neutral sphingomyelinase activation–SMase).
